MNXR136463: rbs_197

Reaction: BglP-EIIA + Tre-EIIBC-phosphate = BglP-EIIA-phosphate + Tre-EIIBC
Not balanced or not checked.

The same reaction in each source database:
- ModelSEED rxn11076 (rbs_197): BglP-EIIA-phosphate + Tre-EIIBC = BglP-EIIA + Tre-EIIBC-phosphate
